Candidate Mus musculus genes, from OCR of the figure and alias matching: cy, soc, Stat2

Caption: Ingenuity pathway analysis of genes regulated in the bronchial mucosa model developed at air–liquid interface (bro-ALI). bro-ALI was exposed to 10 nM recombinant SARS-CoV-2 spike glycoprotein S1 for 24 h. Genes associated with significantly enriched functions and disease terms (a) COVID-19; (b) anti-viral response; and (c) interferon signaling. Significantly regulated genes are highlighted in red/green for up- or downregulation. Legend for network shapes is provided in .
Paper: Differential Effect of SARS-CoV-2 Spike Glycoprotein 1 on Human Bronchial and Alveolar Lung Mucosa Models: Implications for Pathogenicity. Mizanur Rahman, et al. Viruses. 2021 Dec;13(12):2537. PMC8708014, F5
Pathway figure: Differential Effect of SARS-CoV-2 Spike Glycoprotein 1 on Human Bronchial and Alveolar Lung Mucosa Models: Implications for Pathogenicity
